MTC6 (SGD:S000001194)
Organism: Saccharomyces cerevisiae S288C
Type: Gene Ontology causal activity model

Annotated activities:
- MTC6 acts in cellular response to hydrostatic pressure [GO_REF:0000015, PMID 38621657]
- MTC6 has no recorded molecular function [GO_REF:0000015]
Other statements:
- MTC6 (located in endoplasmic reticulum membrane) [PMID 38621657]